Organism: Homo sapiens
EC: 1.1.98.-
Location: Mitochondrion
General function: Involved in catalytic activity
Domains: FAD-oxidase_C (PF02913), FAD_binding_4 (PF01565)

Reactions:
D-Lactic acid + ferricytochrome c = Pyruvic acid + ferrocytochrome c + Hydrogen Ion (experimental data)
D-Lactic acid + Ferricytochrome c = Pyruvic acid + Ferrocytochrome c + Hydrogen Ion (experimental data; R00197)

Associated metabolites:
D-Lactic acid; FAD; Pyruvic acid; Hydrogen Ion

Pathways:
Leigh Syndrome (SMP00196); Primary hyperoxaluria II, PH2 (SMP00558); Pyruvaldehyde Degradation (SMP00459); Pyruvate Decarboxylase E1 Component Deficiency (PDHE1 Deficiency) (SMP00334); Pyruvate Dehydrogenase Complex Deficiency (SMP00212); Pyruvate kinase deficiency (SMP00559); Pyruvate metabolism (map00620); Pyruvate metabolism (map00620)

Gene Ontology:
Cellular component: mitochondrial inner membrane; mitochondrion
Function: fad or fadh2 binding; catalytic activity; oxidoreductase activity; adenyl nucleotide binding; purine nucleoside binding; nucleoside binding; binding
Molecular function: flavin adenine dinucleotide binding; UDP-N-acetylmuramate dehydrogenase activity; D-lactate dehydrogenase (cytochrome) activity

References:
PMID 15489334, PMID 12127981

Protein: Probable D-lactate dehydrogenase, mitochondrial (gene LDHD, UniProt Q86WU2, HMDBP03582, locus 16q23.1); also called DLD, Lactate dehydrogenase D